L-methionine biosynthesis via salvage pathway in Pseudomonas fluorescens (strain ATCC BAA-477 / NRRL B-23932 / Pf-5)

Class: Amino-acid biosynthesis

Sub-pathway: L-methionine from S-methyl-5-thio-alpha-D-ribose 1-phosphate
Step 1 of 6: Methylthioribose-1-phosphate isomerase, gene mtnA (PFL_4315), UniProt Q4K8M6, EC 5.3.1.23
  5-(methylsulfanyl)-alpha-D-ribose 1-phosphate = 5-(methylsulfanyl)-D-ribulose 1-phosphate [RHEA:19989]
  Function: Catalyzes the interconversion of methylthioribose-1-phosphate (MTR-1-P) into methylthioribulose-1-phosphate (MTRu-1-P).
  Evidence for the pathway: by sequence model
Step 5 of 6: Acireductone dioxygenase, gene mtnD (PFL_4346), UniProt Q4K8J5, EC 1.13.11.54, 1.13.11.53
  1,2-dihydroxy-5-(methylsulfanyl)pent-1-en-3-one + O2 = 3-(methylsulfanyl)propanoate + CO + formate + 2 H(+) [RHEA:14161]
  1,2-dihydroxy-5-(methylsulfanyl)pent-1-en-3-one + O2 = 4-methylsulfanyl-2-oxobutanoate + formate + 2 H(+) [RHEA:24504]
  Cofactors: Fe(2+), Ni(2+)
  Function: Catalyzes 2 different reactions between oxygen and the acireductone 1,2-dihydroxy-3-keto-5-methylthiopentene (DHK-MTPene) depending upon the metal bound in the active site. Fe-containing acireductone dioxygenase (Fe-ARD) produces formate and 2-keto-4-methylthiobutyrate (KMTB), the alpha-ketoacid precursor of methionine in the methionine recycle pathway. Ni-containing acireductone dioxygenase (Ni-ARD) produces methylthiopropionate, carbon monoxide and formate, and does not lie on the methionine recycle pathway.
  Evidence for the pathway: by sequence model
